Curated chemical-gene interactions, Comparative Toxicogenomics Database
Organism: Homo sapiens

The compound results in decreased activity of protein:
- AKT1, MAPK1, MAPK3 (PMID 15868430)

The compound results in decreased expression of protein:
- CDKN1B (PMID 15868430)

The compound results in decreased phosphorylation of protein:
- RB1 (PMID 15868430)

Interactions in context:
- the compound inhibits the reaction [Asbestos, Amosite results in increased activity of CASP3 protein] (PMID 11329530)
- the compound inhibits the reaction [Asbestos, Amosite results in increased activity of CASP9 protein] (PMID 12540492, 14766669)
- 2-(2-amino-3-methoxyphenyl)-4H-1-benzopyran-4-one inhibits the reaction [the compound inhibits the reaction [Glucose results in increased expression of CDKN1A mRNA]] (PMID 38000455)
- 2-(2-amino-3-methoxyphenyl)-4H-1-benzopyran-4-one inhibits the reaction [the compound inhibits the reaction [Glucose results in increased expression of CDKN1A protein]] (PMID 38000455)
- the compound inhibits the reaction [Glucose results in increased expression of CDKN1A mRNA] (PMID 38000455)
- the compound inhibits the reaction [Glucose results in increased expression of CDKN1A protein] (PMID 38000455)
- 2-(2-amino-3-methoxyphenyl)-4H-1-benzopyran-4-one inhibits the reaction [the compound inhibits the reaction [Glucose results in decreased expression of COL1A1 mRNA]] (PMID 38000455)
- the compound inhibits the reaction [Glucose results in decreased expression of COL1A1 mRNA] (PMID 38000455)
- the compound inhibits the reaction [Asbestos, Crocidolite results in decreased phosphorylation of EGFR protein] (PMID 15626777)
- 2-(2-amino-3-methoxyphenyl)-4H-1-benzopyran-4-one inhibits the reaction [the compound inhibits the reaction [Glucose results in increased expression of GLB1 protein]] (PMID 38000455)
- the compound inhibits the reaction [Glucose results in increased expression of GLB1 protein] (PMID 38000455)
- the compound inhibits the reaction [Glucose results in increased expression of IL1B protein] (PMID 38000455)
- 2-(2-amino-3-methoxyphenyl)-4H-1-benzopyran-4-one inhibits the reaction [the compound inhibits the reaction [Glucose results in increased phosphorylation of MAPK1 protein]] (PMID 38000455)
- the compound inhibits the reaction [Glucose results in increased phosphorylation of MAPK1 protein] (PMID 38000455)
- 2-(2-amino-3-methoxyphenyl)-4H-1-benzopyran-4-one inhibits the reaction [the compound inhibits the reaction [Glucose results in increased phosphorylation of MAPK3 protein]] (PMID 38000455)
- the compound inhibits the reaction [Glucose results in increased phosphorylation of MAPK3 protein] (PMID 38000455)
- the compound inhibits the reaction [Glucose results in decreased expression of NFE2L2 protein] (PMID 38000455)
- the compound inhibits the reaction [Asbestos, Amosite results in increased activity of PARP1 protein] (PMID 11217149)
- the compound inhibits the reaction [Smoke analog results in increased activity of PARP1 protein] (PMID 11217149)
- the compound results in increased expression of and results in increased activity of and affects the localization of PRKCD protein (PMID 15868430)
- the compound inhibits the reaction [Glucose results in increased phosphorylation of RELA protein] (PMID 38000455)
- 2-(2-amino-3-methoxyphenyl)-4H-1-benzopyran-4-one inhibits the reaction [the compound inhibits the reaction [Glucose results in decreased expression of RUNX2 mRNA]] (PMID 38000455)
- 2-(2-amino-3-methoxyphenyl)-4H-1-benzopyran-4-one inhibits the reaction [the compound inhibits the reaction [Glucose results in decreased expression of RUNX2 protein]] (PMID 38000455)
- the compound inhibits the reaction [Glucose results in decreased expression of RUNX2 mRNA] (PMID 38000455)
- the compound inhibits the reaction [Glucose results in decreased expression of RUNX2 protein] (PMID 38000455)
- 2-(2-amino-3-methoxyphenyl)-4H-1-benzopyran-4-one inhibits the reaction [the compound inhibits the reaction [Glucose results in decreased expression of SPP1 mRNA]] (PMID 38000455)
- 2-(2-amino-3-methoxyphenyl)-4H-1-benzopyran-4-one inhibits the reaction [the compound inhibits the reaction [Glucose results in decreased expression of SPP1 protein]] (PMID 38000455)
- the compound inhibits the reaction [Glucose results in decreased expression of SPP1 mRNA] (PMID 38000455)
- the compound inhibits the reaction [Glucose results in decreased expression of SPP1 protein] (PMID 38000455)
- the compound inhibits the reaction [Glucose results in increased expression of TLR4 protein] (PMID 38000455)
- the compound inhibits the reaction [Glucose results in increased expression of TNF protein] (PMID 38000455)
- 2-(2-amino-3-methoxyphenyl)-4H-1-benzopyran-4-one inhibits the reaction [the compound inhibits the reaction [Glucose results in increased expression of TP53 mRNA]] (PMID 38000455)
- 2-(2-amino-3-methoxyphenyl)-4H-1-benzopyran-4-one inhibits the reaction [the compound inhibits the reaction [Glucose results in increased expression of TP53 protein]] (PMID 38000455)
- the compound inhibits the reaction [Asbestos, Amosite results in increased expression of TP53 mRNA] (PMID 16357363)
- the compound inhibits the reaction [Asbestos, Amosite results in increased expression of TP53 protein] (PMID 16357363)
- the compound inhibits the reaction [Glucose results in increased expression of TP53 mRNA] (PMID 38000455)
- the compound inhibits the reaction [Glucose results in increased expression of TP53 protein] (PMID 38000455)

Effects on cell and tissue processes:
- 2-(2-amino-3-methoxyphenyl)-4H-1-benzopyran-4-one inhibits the reaction [the compound inhibits the reaction [Glucose results in decreased alkaline phosphatase activity]], in Bone Marrow, Stem Cells, Cells, Cultured (PMID 38000455)
- the compound inhibits the reaction [Glucose results in decreased alkaline phosphatase activity], in Bone Marrow, Stem Cells, Cells, Cultured (PMID 38000455)
- [the compound co-treated with Sodium Benzoate] inhibits the reaction [Asbestos, Amosite results in increased apoptotic process], in Lung, Cell Line, Tumor (PMID 11329530)
- the compound inhibits the reaction [Asbestos, Amosite results in increased apoptotic process], in Lung, Cell Line, Tumor (PMID 11329530)
- the compound inhibits the reaction [Glucose results in increased apoptotic process], in Bone Marrow, Stem Cells, Cells, Cultured (PMID 38000455)
- the compound inhibits the reaction [Hydrogen Peroxide results in increased apoptotic process], in Lung, Cell Line, Tumor (PMID 11329530)
- the compound results in increased cell population proliferation, in Bone Marrow, Stem Cells, Cells, Cultured (PMID 38000455)
- the compound results in increased cellular metabolic process, in Bone Marrow, Stem Cells, Cells, Cultured (PMID 38000455)
- the compound inhibits the reaction [Glucose results in increased cellular senescence], in Bone Marrow, Stem Cells, Cells, Cultured (PMID 38000455)
- the compound inhibits the reaction [[Glucose results in increased cellular senescence] which results in increased expression of GLB1 protein], in Bone Marrow, Stem Cells, Cells, Cultured (PMID 38000455)
- the compound inhibits the reaction [Ferric Compounds results in increased membrane lipid catabolic process], in Erythrocytes (PMID 2366755)
- 2-(2-amino-3-methoxyphenyl)-4H-1-benzopyran-4-one inhibits the reaction [the compound inhibits the reaction [[Glucose affects reactive oxygen species metabolic process] which results in increased abundance of Reactive Oxygen Species]], in Bone Marrow, Stem Cells, Cells, Cultured (PMID 38000455)
- the compound inhibits the reaction [[Glucose affects reactive oxygen species metabolic process] which results in increased abundance of Reactive Oxygen Species], in Bone Marrow, Stem Cells, Cells, Cultured (PMID 38000455)
- the compound inhibits the reaction [Asbestos, Amosite affects regulation of mitochondrial membrane potential], in Lung, Cell Line, Tumor (PMID 12540492)

Compound: Phytic Acid (MeSH D010833)
